Protein: APP (amyloid beta precursor protein)
Organism: Homo sapiens
Source: PhosphoSitePlus regulatory sites
Protein type: Apoptosis; Cell surface; Membrane protein, integral; Receptor, misc.; Transcription factor
UniProt: P05067

Modified sites with a known effect (29):
- K132 acetylation: DALLVPDkCKFLHQE | function: intracellular localization | note: AK7 ameliorates cognitive deficits in APP/PS1 mice via inhibition of K132/134 acetylation;  APP acetylation is neuroprotective in cultured hippocampal neurons; APP localization at the cell surface | PMID 35830807
- K134 acetylation: LLVPDKCkFLHQERM | function: intracellular localization | note: AK7 ameliorates cognitive deficits in APP/PS1 mice via inhibition of K132/134 acetylation;  APP acetylation is neuroprotective in cultured hippocampal neurons; APP localization at the cell surface | PMID 35830807
- C186 palmitoylation: FRGVEFVcCPLAEES | domain APP_Cu_bd | function: molecular association, regulation | protein binding: APP (induced) | note: palAPP dimerizes ~4.5 times more efficiently | PMID 27875558
- C187 palmitoylation: RGVEFVCcPLAEESD | domain APP_Cu_bd | function: molecular association, regulation | protein binding: APP (induced) | note: palAPP dimerizes ~4.5 times more efficiently | PMID 27875558
- S198 phosphorylation: EESDNVDsADAEEDD | function: intracellular localization | note: APP was phosphorylated within the post Golgi as well as on the cell surface. | PMID 8999878
- S206 phosphorylation: ADAEEDDsDVWWGGA | function: intracellular localization | note: APP was phosphorylated within the post Golgi as well as on the cell surface. | PMID 8999878
- S655 phosphorylation: LKKKQYTsIHHGVVE | domain APP_amyloid | function: protein processing | process: exocytosis, altered | PMID 19381782
- T668 phosphorylation: VEVDAAVtPEERHLS | domain APP_amyloid | function: protein stabilization; molecular association, regulation; protein processing; intracellular localization; phosphorylation | process: apoptosis, altered; exocytosis, altered; transcription, induced; cytoskeletal reorganization; transcription, altered; cell growth, altered | protein binding: Fe65 (disrupted); TFCP2 (induced); APBA2 (induced); Fe65 (induced); PIN1 (induced); 14-3-3 gamma (disrupted) | note: necessary for intraneuronal AB accumulation which leads to cell death (neurotoxicity); regulates Tau and GSK3B phosphorylation | PMID 10341243; 11517218; 14970211; 15178331; 15944381; 16223726; 16554819; 16705182; 17085446; 17459339; 18833287; 21947912; 24610780
- S675 phosphorylation: TPEERHLsKMQQNGY | domain APP_amyloid | function: protein processing | PMID 31604820
- S679 phosphorylation: DAEFRHDsGYEVHHQ | domain Beta-APP | function: molecular association, regulation; protein stabilization; protein conformation | process: endocytosis, induced; cytoskeletal reorganization | protein binding: RAGE (disrupted); APP (induced); APP (disrupted) | PMID 21527912; 22267728; 25023775; 27252381; 28031462; 30210271; 31097588; 34837296; 38516041
- S679 methylation: DAEFRHDsGYEVHHQ | function: molecular association, regulation | protein binding: APP (effect not reported) | note: formaldehyde (FA) cross-linked with K699 residue in the ?-turn of A? monomer to form A? dimers, and then accelerated A? oligomerization | PMID 33328587
- Y682 phosphorylation: SKMQQNGyENPTYKF | domain APP_amyloid | function: molecular association, regulation; intracellular localization | process: signaling pathway regulation | protein binding: Fe65 (disrupted); Abl iso4 (effect not reported) | note: APP both phosphorylated and not phosphorylated at Y682 interacts with Abl; diminished nuclear signaling | PMID 11279131; 24086696
- K687 neddylation: GYEVHHQkLVFFAED | domain Beta-APP | process: transcription, inhibited | protein binding: Fe65 (disrupted) | PMID 18096514
- Y687 phosphorylation: NGYENPTyKFFEQMQ | domain APP_amyloid | function: protein stabilization; protein processing; intracellular localization | PMID 17596701; 17873282
- K687 acetylation: GYEVHHQkLVFFAED | domain Beta-APP | function: molecular association, regulation | note: K887 Ac peptide reduces fibrillization of APP affects toxicity. It aggregates with the KKAc and shows higher toxicity than WT or K699 | PMID 32207962
- S697 phosphorylation: FFAEDVGsNKGAIIG | domain Beta-APP | function: protein conformation | note: forms oligomers without fibril formation, intraneuronal deposition, increased toxicity in human neurons | PMID 26898910
- S697 methylation: FFAEDVGsNKGAIIG | function: molecular association, regulation | protein binding: APP (effect not reported) | note: formaldehyde (FA) cross-linked with K699 residue in the ?-turn of A? monomer to form A? dimers, and then accelerated A? oligomerization | PMID 33328587
- K699 neddylation: AEDVGSNkGAIIGLM | domain Beta-APP | process: transcription, inhibited | protein binding: Fe65 (disrupted) | PMID 18096514
- K724 neddylation: VITLVMLkKKQYTSI | domain APP_amyloid | process: transcription, inhibited | protein binding: Fe65 (disrupted) | PMID 18096514
- K725 neddylation: ITLVMLKkKQYTSIH | domain APP_amyloid | process: transcription, inhibited | protein binding: Fe65 (disrupted) | PMID 18096514
- K726 neddylation: TLVMLKKkQYTSIHH | domain APP_amyloid | process: transcription, inhibited | protein binding: Fe65 (disrupted) | PMID 18096514
- Y743 phosphorylation: NGYENPTyKFFEQMQ | domain APP_amyloid | function: protein processing | PMID 8132561
- T743 phosphorylation: VEVDAAVtPEERHLS | domain APP_amyloid | function: protein stabilization; molecular association, regulation; intracellular localization | process: cell cycle regulation; transcription, induced; cell growth, altered | protein binding: Abl (induced); Src (induced); DAB1 (induced); PLCG2 (induced); APPBP1 (induced); SHC3 (induced); SHC1 (induced); GRB2 (induced); GRB7 (induced); PLCG1 (induced); Fe65 (induced); PIN1 (induced); SHC2 (induced); LYN (induced); NCK1 (induced); CRK (induced) | note: dopaminergic (DA) neurodegeneration | PMID 14722157; 17634293; 19602287; 21151996; 28720718
- K751 ubiquitylation: PEERHLSkMQQNGYE | domain APP_amyloid | function: protein processing; intracellular localization | note: An APP mutant that lacks all C-terminal lysines increased PSEN2-mediated processing of an increased pool of APP on the endosomal membrane. | PMID 29021256
- K751 neddylation: PEERHLSkMQQNGYE | domain APP_amyloid | process: transcription, inhibited | protein binding: Fe65 (disrupted) | PMID 18096514
- Y757 phosphorylation: SKMQQNGyENPTYKF | domain APP_amyloid | function: molecular association, regulation | protein binding: GRB2 (induced); Abl (induced); Src (induced); PLCG1 (induced); GRB7 (induced); SHC2 (induced); PIN1 (induced); LYN (induced); DAB1 (induced); PLCG2 (induced); NCK1 (induced); SHC3 (induced); SHC1 (induced); CRK (induced) | PMID 19602287
- K763 ubiquitylation: GYENPTYkFFEQMQN | domain APP_amyloid | function: protein processing; intracellular localization | note: An APP mutant that lacks all C-terminal lysines increased PSEN2-mediated processing of an increased pool of APP on the endosomal membrane. | PMID 29021256
- K763 neddylation: GYENPTYkFFEQMQN | domain APP_amyloid | process: transcription, inhibited | protein binding: Fe65 (disrupted) | PMID 18096514
- K763 sumoylation: GYENPTYkFFEQMQN | function: protein stabilization; molecular association, regulation; intracellular localization | process: transcription, induced | protein binding: Fe65 (induced) | note: increases CREB binding to the NEP promoter;  NEP and TTR expression; nuclear translocation;  reduces amyloid plaque deposits;  decreases AB oligomerization, and amyloid plaque deposits | PMID 32950104
